HIPK1 (Homo sapiens): relations recorded in PhosphoSitePlus

HIPK1 controls phosphorylation of CREB1 [PMID 19690332, 20573984, 23186163, 23814058, 25159151, 25814448 and 2 more]; MECP2 [PMID 15302935, 18452278, 18669648, 18707149, 19225110, 19276368 and 38 more]; PAGE4 [PMID 23186163, 23312004, 24559171, 24719451, 26242913, 28289210].